IKI1 (SGD:S000001230)
GO-CAM causal activity model. Organism: Saccharomyces cerevisiae S288C.

Annotated activities:
- IKI1 acts in tRNA modification [PMID 15769872]
Other statements:
- IKI1 (contributes to ATP hydrolysis activity) [PMID 22343726]
- IKI1 (contributes to tRNA binding) [PMID 22343726]
- IKI1 (located in cytoplasm) [PMID 12139626]
- IKI1 (located in nucleus) [PMID 12139626]
- IKI1 (part of elongator holoenzyme complex) [PMID 11689709]